Relations of Homo sapiens TBC1D10B in Comparative Toxicogenomics Database, through Pathway Commons

TBC1D10B is affected by FR900359 [PMID 37730182]; acetylsalicylic acid [PMID 11906190]; aflatoxin B1 [PMID 30157460]; all-trans-retinoic acid [PMID 33167477]; aristolochic acid A [PMID 33212167]; benzo[a]pyrene [PMID 27901495]; caffeine [PMID 35688186]; coumarin [PMID 35688186]; diazinon [PMID 22964155]; doxorubicin [PMID 29803840]; ivermectin [PMID 32959892]; ozone [PMID 35430440]; perfluorooctanoic acid [PMID 26879310]; quercetin [PMID 35688186]; sodium arsenite [PMID 30528433]; sulindac [PMID 11906190]; sunitinib [PMID 31533062].